Organism: Homo sapiens

Receptors in cell-cell communication lists:
TEK (Angiopoietin-1 receptor): listed by CellTalkDB, Cellinker (via LIANA), ConnectomeDB2025, EMBRACE (via LIANA), Kirouac 2010 (via LIANA), LIANA consensus, LRdb, NicheNet v1, NicheNet v2, OmniPath ligrecextra, Pavlicev 2017, Ramilowski 2015, Raredon 2019, connectomeDB2020, iTALK; secreted ligand; inferred from the human pair; literature supported; stimulation; ANGPT; PMID 10051567, 15284220, 23331499
LILRB3 (Leukocyte immunoglobulin-like receptor subfamily B member 3): listed by CellChatDB (via LIANA), CellChatDB v2, ConnectomeDB2025, LIANA consensus, NicheNet v2; ANGPTL signalling; secreted signaling; PMID 24478758, 22660330
ITGA1+ITGB1: listed by CellChatDB (via LIANA), CellChatDB v2, Cellinker (via LIANA), LIANA consensus; ANGPTL signalling; secreted signaling; PMID 24478758
LILRB2 (Leukocyte immunoglobulin-like receptor subfamily B member 2): listed by Cellinker (via LIANA), ConnectomeDB2025, LIANA consensus, NicheNet v2; PMID 22660330
ITGA1 (Integrin alpha-1): listed by NicheNet v2
ITGB1 (Integrin beta-1): listed by NicheNet v2
LAIR1 (Leukocyte-associated immunoglobulin-like receptor 1): listed by ConnectomeDB2025; PMID 22660330

Ligand: ANGPTL1
Protein name: Angiopoietin-related protein 1